Putative signaling pathways leading to translational activation and enhanced MCT2 protein synthesis after BDNF treatment in cultured cortical neurons
Brain-derived neurotrophic factor enhances the expression of the monocarboxylate transporter 2 through translational activation in mouse cultured cortical neurons. Camille Robinet, et al. J Cereb Blood Flow Metab. 2010 Feb;30(2):286-298. PMC2949129, F7

Putative signaling pathways leading to translational activation and enhanced MCT2 protein synthesis after BDNF treatment in cultured cortical neurons. BDNF and TrkB can activate distinct signal transduction pathways involving specific kinases leading to translation initiation. Two pathways investigated in this study are illustrated herein (PI3K/Akt/mTOR/S6 and MAPK signaling pathways). The surrounding proteins were directly investigated for their level of phosphorylation. First, phosphorylation of PI3K can cause the phosphorylation and activation of Akt, which then directly phosphorylates mTOR, which in turn phosphorylates p70S6K. The target of p70S6K, the ribosomal S6 protein, once phosphorylated, participates in the translational machinery as part of the 40S complex. Second, the MAPK cascade is also activated by BDNF requiring the activation of MEK. MEK phosphorylates the p44 and p42 MAPK, which can activate, among others, MNK1. When activated, MNK1 phosphorylates eIF4E on Ser209 that correlates with enhanced rates of translation of capped mRNA. Specific inhibitors for some kinases have been used to distinguish the implication of each pathway in the effect of BDNF: LY294002, PI3K inhibitor; rapamycin, mTOR inhibitor; PD98058, MEK inhibitor; SB202190 and SB203580, p38 MAPK inhibitors.

Possible Homo sapiens genes, matched automatically to the figure's text: BDNF, MTOR, EIF4E
